Relations of Homo sapiens GPATCH1 in Comparative Toxicogenomics Database, through Pathway Commons
Pathway Commons computed the links between genes from records about chemicals. Many just mean that two genes share a chemical or a treatment in the cited papers.

GPATCH1 is affected by CGP 52608 [PMID 28238834]; FR900359 [PMID 37730182]; Lactic Acid [PMID 30851411]; MeIQx [PMID 20816883]; N(alpha)-methyl-L-tryptophan [PMID 31054353]; Resveratrol [PMID 23557933]; all-trans-retinoic acid [PMID 23724009]; atrazine [PMID 22378314]; benzo[a]pyrene [PMID 27901495]; caffeine [PMID 35688186]; cobalt dichloride [PMID 19376846]; copper(II) sulfate [PMID 19549813]; formaldehyde [PMID 20655997]; methyl methanesulfonate [PMID 23649840]; paracetamol [PMID 22230336].
GPATCH1 is in a complex with RORA.